Candidate Homo sapiens genes, from OCR of the figure and alias matching: CYP19A1, TG, HSD17B6, HSD3B2

Caption: Schematic illustration of the potential mechanism by which soy isoflavones affect ovarian development in adult female Eriocheirsinensis. Optimal levels of soy isoflavones (32.51 mg/kg) promoted the VTG synthesis in the hepatopancreas and ovaries by binding to ERR and regulating the endocrine status. On the other hand, the synthesis of steroid hormone (E2) is regulated through the cAMP/PKA/CREB signaling pathway, which jointly promotes ovarian development. Conversely, excessive soy isoflavones may competitively bind to the ERR with E2, resulting in a slowing of vtg transcription and translation rates. Although no adverse effects were observed in this study, this competitive binding could hinder ovarian development. E2 = estradiol; ERR = estrogen-related receptors; ERE = estrogen response element; VTG = vitellogenin; FSH = follicle-stimulating hormone; PROG = progesterone; GIH = gonadal inhibiting hormone; cAMP = cyclic adenosine monophosphate; TG = triglyceride; T-CHO = total cholesterol; LDL-C = low-density lipoprotein cholesterol; HDL-C = low/high-density lipoprotein cholesterol
Paper: Regulatory effects of soy isoflavones on ovarian development in female Chinese mitten crabs (Eriocheir sinensis). Long He, et al. Anim Nutr. 2026 Jun;25(NA). PMC13084657, F5
Pathway figure: The potential mechanism by which soy isoflavones affect ovarian development in adult female Eriocheirsinensis
